Vamp2 (MGI:MGI:1313277)
Organism: Mus musculus
Type: Gene Ontology causal activity model

Annotated activities:
- Vamp2 has SNARE binding [sequence orthology: PMID 7553862]
- Vamp2 has calmodulin binding [direct assay: PMID 12145198]
- Vamp2 acts causally upstream of or within cellular response to insulin stimulus [direct assay: PMID 18227281]
- Vamp2 acts causally upstream of or within membrane fusion [mutant phenotype: PMID 15920476]
- Vamp2 acts causally upstream of or within long-term synaptic potentiation [mutant phenotype: PMID 23395379]
- Vamp2 acts causally upstream of or within calcium-ion regulated exocytosis [direct assay: PMID 12145198]
- Vamp2 acts causally upstream of or within positive regulation of intracellular protein transport [mutant phenotype: PMID 18227281]
- Vamp2 acts causally upstream of or within Golgi to plasma membrane protein transport [mutant phenotype: PMID 20582536]
- Vamp2 acts causally upstream of or within synaptic vesicle exocytosis [mutant phenotype: PMID 11691998]
- Vamp2 acts causally upstream of or within calcium-ion regulated exocytosis (occurs in chromaffin cell) [mutant phenotype: PMID 15920476]
- Vamp2 acts causally upstream of or within regulation of exocytosis [direct assay: PMID 12145198]
- Vamp2 acts causally upstream of or within regulation of vesicle-mediated transport [mutant phenotype: PMID 18227281]
- Vamp2 has phospholipid binding [direct assay: PMID 12145198]
- Vamp2 has protein binding; input Napb; occurs in CNS neuron (sensu Vertebrata); occurs in hippocampus [physical interaction: PMID 21040848]
- Vamp2 has protein binding; input Stx1a; occurs in CNS neuron (sensu Vertebrata); occurs in hippocampus [physical interaction: PMID 21040848]
- Vamp2 has protein binding; input Syp [physical interaction: PMID 18706977]
- Vamp2 has protein binding; input Stx3 [physical interaction: PMID 18505797]
- Vamp2 has protein binding; input Stx4a [physical interaction: PMID 19188424]
- Vamp2 has protein binding; input Snap25; occurs in CNS neuron (sensu Vertebrata); occurs in hippocampus [physical interaction: PMID 21040848]
- Vamp2 has protein binding; input Napa; occurs in CNS neuron (sensu Vertebrata); occurs in hippocampus [physical interaction: PMID 21040848]
- Vamp2 has syntaxin-1 binding [sequence orthology: PMID 7553862]
Other statements:
- Vamp2 (located in cytoplasmic vesicle membrane) [direct assay: PMID 12490950]
- Vamp2 (located in cytoplasmic vesicle) [direct assay: PMID 18505797]
- Vamp2 (located in membrane) [sequence orthology: PMID 22375059]
- Vamp2 (located in plasma membrane) [direct assay: PMID 18505797]
- Vamp2 (located in secretory granule) [direct assay: PMID 12145198]
- Vamp2 (located in storage vacuole) [direct assay: PMID 21828338]
- Vamp2 (located in synapse (part of cerebral cortex neuron)) [direct assay: PMID 24794856]
- Vamp2 (located in synapse (part of main olfactory bulb external plexiform layer)) [direct assay: PMID 18706977]
- Vamp2 (located in synapse (part of main olfactory bulb internal plexiform layer)) [direct assay: PMID 18706977]
- Vamp2 (located in synapse (part of retina)) [direct assay: PMID 18706977]
- Vamp2 (located in synapse) [direct assay: PMID 23791195]
- Vamp2 (located in synaptic vesicle (part of allocortex marginal layer; part of CNS neuron (sensu Vertebrata))) [direct assay: PMID 15145078]
- Vamp2 (located in synaptic vesicle membrane) [direct assay: PMID 15071120]
- Vamp2 (located in zymogen granule membrane) [direct assay: PMID 12192047]
- Vamp2 (part of SNARE complex (located in plasma membrane (part of pancreatic acinar cell; part of pancreatic acinus))) [direct assay: PMID 18535671]
- Vamp2 (part of synaptobrevin 2-SNAP-25-syntaxin-1a complex (located in CNS neuron (sensu Vertebrata) (part of hippocampus))) [direct assay: PMID 21040848]
- Vamp2 (part of synaptobrevin 2-SNAP-25-syntaxin-1a complex) [sequence orthology: PMID 7553862]
- Vamp2 (part of synaptobrevin 2-SNAP-25-syntaxin-1a-complexin I complex) [sequence orthology: PMID 7553862]